L796778
organism not stated, Comparative Toxicogenomics Database, MeSH C429627

Interactions in context:
- L796778 binds to and results in increased activity of SSTR3 protein (PMID 16162846)
